GDP-sugar Biosynthesis

ModelSEED biochemistry holds 46 reactions in this class.

Broader classes: Sugar Nucleotide Biosynthesis; Sugar Biosynthesis; Carbohydrate Biosynthesis

Pathways whose reactions all fall in this class (17):
- D-mannose degradation (1 reactions)
- D-sorbitol biosynthesis I (3 reactions)
- GDP-6-deoxy-D-altro-heptose biosynthesis (4 reactions)
- GDP-6-deoxy-D-manno-heptose biosynthesis (2 reactions)
- GDP-6-deoxy-D-talose biosynthesis (4 reactions)
- GDP-D-glycero-α-D-manno-heptose biosynthesis (5 reactions)
- GDP-D-perosamine biosynthesis (3 reactions)
- GDP-D-rhamnose biosynthesis (4 reactions)
- GDP-glucose biosynthesis (5 reactions)
- GDP-L-colitose biosynthesis (8 reactions)
- GDP-L-fucose biosynthesis I (from GDP-D-mannose) (4 reactions)
- GDP-L-fucose biosynthesis II (from L-fucose) (3 reactions)
- GDP-L-galactose biosynthesis (2 reactions)
- GDP-mannose biosynthesis (6 reactions)
- GDP-mycosamine biosynthesis (3 reactions)
- mannitol biosynthesis (1 reactions)
- superpathway of GDP-mannose-derived O-antigen building blocks biosynthesis (25 reactions)